Water
Sus scrofa, Comparative Toxicogenomics Database, MeSH D014867

Interactions in context:
- AQP1 protein results in increased transport of Water (PMID 16534851)
- Mercuric Chloride inhibits the reaction [AQP1 protein results in increased transport of Water] (PMID 16534851)

Effects on cell and tissue processes:
- Water results in increased epithelial fluid transport, in Skin (PMID 30099087)
- [Water results in increased epithelial fluid transport] which results in increased transport of VX-agent, in Skin (PMID 30099087)
